Mannose type O-glycan biosynthesis in Papiliotrema laurentii
Subsystem of papla-GEM, a genome-scale metabolic model of Papiliotrema laurentii. It holds 1 reaction and 2 genes.

reaction | equation | compartment | EC | gene rule | PMID
r_0362: dolichyl-phosphate-mannose--protein mannosyltransferase | dolichyl D-mannosyl phosphate -> dolichyl phosphate + H+ + mannan | endoplasmic reticulum | 2.4.1.109 | PAPLA_02436 or PAPLA_02894 | -